quinoline
Mus musculus, Comparative Toxicogenomics Database, MeSH C037219

Quinoline analog results in decreased activity of protein:
- Grm1 (PMID 18005334)
- Map3k8 (PMID 16973359)

Interactions in context:
- quinoline analog inhibits the reaction [Lipopolysaccharides results in increased expression of TNF protein] (PMID 16973359)
